Type: synthetic organic

Targets:
1. KIT proto-oncogene, receptor tyrosine kinase [KIT] (inhibitor, inhibition; pIC50 8.4; human)
2. platelet derived growth factor receptor alpha [PDGFRA] (inhibitor, inhibition; pIC50 8.4; human)

Ligand: elenestinib